Illustrative overview of cellular compositions and spatial reorganization during LUAD invasion
SLPI⁺ AT2‐Like Cells Orchestrate Lung Adenocarcinoma Invasion via Wnt Pathway Activation and Stromal Crosstalk in a Spatially Defined Margin Niche. Zhoufeng Wang, et al. Adv Sci (Weinh). 2026 Jan;13(6). PMC12866786, F7

Illustrative overview of cellular compositions and spatial reorganization during LUAD invasion. SLPI‐expressiing AT2‐like2 cells could facilitate activation of the Wnt pathway, leading to elevated stemness and EMT, enhancing tumor cell invasiveness (top). Specific cellular subpopulations and their spatial localization that are proposed to contributed to invasion of LUAD (bottom)

Text mining of the figure suggests these Homo sapiens genes: DKK1, SLPI, CTNNB1
